Text mining of the figure suggests these Homo sapiens genes: CASP3, BCL2, BAX

Caption: Mechanism of SMYA in treating acute myocardial infarction—regulating myocardial cell apoptosis via PI3K/AKT signaling pathway
Paper: Systematic Pharmacology Combined With Experimental Validation Reveals the Apoptosis‐Related Mechanism of Simiao Yong′an (SMYA) Decoction Against Myocardial Ischemia‐Reperfusion Injury. Huanjie Fu, et al. Cardiovasc Ther. 2026;2026(NA). PMC13142090, F12
Pathway figure: Systematic Pharmacology Combined With Experimental Validation Reveals the Apoptosis‐Related Mechanism of Simiao Yong′an (SMYA) Decoction Against Myocardial Ischemia‐Reperfusion Injury
